MNXR205014: reaction in the MetaNetX namespace

Reaction: ADP-L-glycero-D-manno-heptose + phospho-heptosyl-heptosyl-Kdo2-lipidA = 3 H(+) + ADP + inner core oligosaccharide-lipid A
Mass and charge balanced.
Compounds:
- ADP-L-glycero-D-manno-heptose (MNXM1108521; chebi:15915), C17H27N5O16P2, charge 0, SMILES NC1=C2N=CN([C@@H]3O[C@H](COP(=O)(O)OP(=O)(O)OC4O[C@H]([C@@H](O)CO)[C@@H](O)[C@H](O)[C@@H]4O)[C@@H](O)[C@H]3O)C2=NC=N1
- phospho-heptosyl-heptosyl-Kdo2-lipidA (MNXM75132; metacycM:CPD0-2240), C124H219N2O54P3, charge -8, SMILES CCCCCCCCCCCCCC(=O)O[C@H](CCCCCCCCCCC)CC(=O)O[C@@H]1[C@@H](NC(=O)C[C@@H](CCCCCCCCCCC)OC(=O)CCCCCCCCCCC)[C@H](OC[C@H]2O[C@H](OP(=O)([O-])[O-])[C@H](NC(=O)C[C@H](O)CCCCCCCCCCC)[C@@H](OC(=O)C[C@H](O)CCCCCCCCCCC)[C@@H]2O)O[C@H](CO[C@]2(C(=O)[O-])C[C@@H](O[C@]3(C(=O)[O-])C[C@@H](O)[C@@H](O)[C@@H]([C@H](O)CO)O3)[C@@H](O[C@H]3O[C@H]([C@@H](O)CO)[C@@H](O)[C@H](O[C@@H]4O[C@H]([C@H](O)CO)[C@@H](OP(=O)([O-])[O-])[C@H](O)[C@@H]4O)[C@@H]3O)[C@@H]([C@H](O)CO)O2)[C@H]1OP(=O)([O-])[O-]
- H(+) (MNXM1; mnx:PROTON), H, charge 1, SMILES [H+]
- ADP (MNXM40333; chebi:456216), C10H12N5O10P2, charge -3, SMILES NC1=NC=NC2=C1N=CN2[C@@H]1O[C@H](COP(=O)([O-])OP(=O)([O-])[O-])[C@@H](O)[C@H]1O
- inner core oligosaccharide-lipid A (MNXM56168; metacycM:CPD0-2238), C131H231N2O60P3, charge -8, SMILES CCCCCCCCCCCCCC(=O)O[C@H](CCCCCCCCCCC)CC(=O)O[C@@H]1[C@@H](NC(=O)C[C@@H](CCCCCCCCCCC)OC(=O)CCCCCCCCCCC)[C@H](OC[C@H]2O[C@H](OP(=O)([O-])[O-])[C@H](NC(=O)C[C@H](O)CCCCCCCCCCC)[C@@H](OC(=O)C[C@H](O)CCCCCCCCCCC)[C@@H]2O)O[C@H](CO[C@]2(C(=O)[O-])C[C@@H](O[C@]3(C(=O)[O-])C[C@@H](O)[C@@H](O)[C@@H]([C@H](O)CO)O3)[C@@H](O[C@H]3O[C@H]([C@@H](O)CO)[C@@H](O)[C@H](O[C@@H]4O[C@H]([C@H](O)CO[C@H]5O[C@H]([C@@H](O)CO)[C@@H](O)[C@H](O)[C@@H]5O)[C@@H](OP(=O)([O-])[O-])[C@H](O)[C@@H]4O)[C@@H]3O)[C@@H]([C@H](O)CO)O2)[C@H]1OP(=O)([O-])[O-]

The same reaction in each source database:
- VMH HEPT3: ADP-L-glycero-D-manno-heptose + phospho-heptosyl-heptosyl-kdo2-lipidA => h + ADP + heptosyl-phospho-heptosyl-heptosyl-kdo2-lipidA
